gsk
Escherichia coli K-12 MG1655, RegulonDB 14.5

Location: 500125-501429, forward strand
Promoter sequences: the transcription start is the capital letter

Genes in order:
1. gsk (b0477): inosine/guanosine kinase

Transcription units:
- gsk, from promoter gskp (sigma70), start -110 from gsk, sequence gtttgttttccggcttcatacaaaaactcctttcaaattacgtcattgtaaggaaccactGccatgaaaatgcgatcccgc. Weak evidence.
